indigo biosynthesis

Organisms with evidence: Baphicacanthus cusia, Persicaria tinctoria, Pseudomonas sp. NCIB9816-4
Source: MetaCyc

Identifier: PWY-6069
Pathway class: Secondary Metabolite Biosynthesis
Expected taxonomic range: Viridiplantae; Bacteria
Expected taxonomic range: Viridiplantae; Bacteria
References: PMID 6353574, 10680172, 10795317

Summary:
indican is the β-D-glucoside of indoxyl, and is found in several plant families, the most important being Acanthaceae, Asclepiadaceae, Apocynaceae, Fabaceae, and Polygonaceae. The function of indican in plants is still unknown.

After enzymic or chemical hydrolysis, indican can converted back to indoxyl, which can spontaneously dimerize (in the presence of oxygen) to indigo. Indigo was one of the most important dye compounds in the past, and is still an esteemed dye today.

The pathway for indican biosynthesis diverts from that of L-tryptophan at indole, which is produced from (1S,2R)-1-C-(indol-3-yl)glycerol 3-phosphate by the tryptophan synthase subunit α. Indole is converted by dioxygenase systems (enzyme complexes that form cis-dihydrodiols) to cis-indole-2,3-dihydrodiol, which spontaneously eliminate a water molecule to form indoxyl. While dioxygenase enzymes from the plants that are konwn to produce indigo have not been studied yet, bacterial enzymes, such as naphthalene 1,2-dioxygenase complex from Pseudomonas putida, have been used successfully for the production of indican in strain of Escherichia coli engineered to produce indigo [PMID 6353574].

In the plant, indoxyl is converted to indican by indoxyl-UDPG glucosyltransferase. This enzyme has been purified from Baphicacanthus cusia [PMID 10680172] and Persicaria tinctoria [PMID 10795317]. However, as mentioned above, in the absence of this enzyme indoxyl can dimerize spontaneously to indigo.

Reaction steps:
1. indole + oxygen + NADH + H+ => cis-indole-2,3-dihydrodiol + NAD+ (EC 1.13.11.-; RXN-9819)
   enzyme: indole 1,2-dioxygenase, gene not recorded (protein naphthalene 1,2-dioxygenase complex oxygenase component β subunit + naphthalene 1,2-dioxygenase complex oxygenase component α subunit + naphthalene 1,2-dioxygenase complex ferredoxin component + naphthalene 1,2-dioxygenase complex ferredoxin reductase component)
   enzyme: indole 2,3-dioxygenase [Pseudomonas putida], encoded by cmtAa (CBP06_10610) + cmtAb (CBP06_10605) + cmtAc (CBP06_10600) + cmtAd (CBP06_10585)
   enzyme: indole 1,2-dioxygenase [Pseudomonas sp. NCIB9816-4], encoded by nahAa, nahAb, nahAc, nahAd
2. cis-indole-2,3-dihydrodiol => indoxyl + H2O (RXN-9818; spontaneous)
3. 2 indoxyl + oxygen => indigo + 2 H2O (RXN-9820; spontaneous)

Genes (8): cmtAa, cmtAb, cmtAc, cmtAd, nahAa, nahAb, nahAc, nahAd
